Curated chemical-gene interactions, Comparative Toxicogenomics Database
Organism: Chlorocebus aethiops

Effects on cell and tissue processes:
- the compound affects viral envelope, in Vero Cells (PMID 31462558)
- [Peptidoglycan results in increased abundance of the compound] which results in decreased viral life cycle, in Vero Cells (PMID 31462558)
- the compound results in decreased viral life cycle, in Vero Cells (PMID 31462558)

Compound: surfactin peptide (MeSH C009365)
